Linuron
Xenopus laevis, Comparative Toxicogenomics Database, MeSH D008044

Interactions in context:
- Linuron inhibits the reaction [[6-fluorotestosterone co-treated with Norgestrel] binds to and results in increased activity of AR.L protein] (PMID 33049310)
- Linuron binds to and results in increased activity of ESR1.L protein (PMID 33049310)
- Linuron binds to and affects the activity of ESR2.L protein (PMID 33049310)
- Linuron binds to and results in increased activity of THRA.L protein (PMID 33049310)
